Dio2 (MGI:MGI:1338833)
Organism: Mus musculus
Type: Gene Ontology causal activity model

Annotated activities:
- Dio2 acts causally upstream of or within thyroid hormone catabolic process [mutant phenotype: PMID 11731615]
- Dio2 acts causally upstream of or within lipid metabolic process [mutant phenotype: PMID 29320745]
- Dio2 has thyroxine 5'-deiodinase activity [mutant phenotype: PMID 11731615]